Regulated entity: CDK7
Type: protein
Organism: Homo sapiens
Identifier: P50613
Protein name: Cyclin-dependent kinase 7

Curated causal relations that act on it:
- CDK2 (Cyclin-dependent kinase 2) up-regulates CDK7 by phosphorylation at Thr170 (GSPNRAYtHQVVTRW).
  Evidence (PMID 11113184; Homo sapiens): Threonine-170 of cdk7 is phosphorylated in vitro by cdk2. Full activation of cdk7 requires phorylation of a conserved threonine residue at position 170 in its own t loop.
- CyclinA2/CDK2 (complex: CCNA2, CDK2) up-regulates the activity of CDK7 by phosphorylation at Thr170 (GSPNRAYtHQVVTRW), Ser164 (GLAKSFGsPNRAYTH).
  Evidence (PMID 11113184; in vitro): Activating phosphorylation of CDK7 by CDC2 and CDK2. The ability of pure CDK2-cyclin A to activate CDK7 in T170-dependent fashion (Fig. (Fig.3C,3C, lane 2) strongly suggested a direct phosphorylation mechanism. Tryptic phosphopeptide mapping confirmed that both CDK2-cyclin A (Fig. (Fig.4A)4A) and CDC2-cyclin B (Fig. (Fig.4D)4D) phosphorylated CDK7 on both S164 and T170.
- PRKCI (Protein kinase C iota type) up-regulates the activity of CDK7 by phosphorylation at Thr170 (GSPNRAYtHQVVTRW).
  Evidence (PMID 31784510; Homo sapiens): PKCι activates CDK7 to promote glucose consumption. PKCι phosphorylates Thr170 on CDK7 in vitro, can associate with CDK7 in cells, and is activated downstream of PI3K signaling xref , xref – xref .
- BS-181 hydrochloride (chemical) down-regulates CDK7 by chemical inhibition.
  Evidence (Other; Homo sapiens; Selleck)
- N-(5-{[(5-tert-butyl-1,3-oxazol-2-yl)methyl]sulfanyl}-1,3-thiazol-2-yl)piperidine-4-carboxamide (chemical) down-regulates CDK7 by chemical inhibition.
  Evidence (Other; Homo sapiens; Selleck)
- N-[6,6-dimethyl-5-[(1-methyl-4-piperidinyl)-oxomethyl]-1,4-dihydropyrrolo[3,4-c]pyrazol-3-yl]-3-methylbutanamide (chemical) down-regulates CDK7 by chemical inhibition.
  Evidence (Other; Homo sapiens; Selleck)
- PHA-767491 (chemical) down-regulates CDK7 by chemical inhibition.
  Evidence (Other; Homo sapiens; Selleck)
- alvocidib (chemical) down-regulates CDK7 by chemical inhibition.
  Evidence (Other; Homo sapiens; Selleck)
- CDK2 (Cyclin-dependent kinase 2) acts, with unknown effect, on CDK7 by phosphorylation at Ser164 (GLAKSFGsPNRAYTH).
  Evidence (PMID 11113184; Homo sapiens): Cdk2 phosphorylates serine-164 in the cdk7 t loop.